Organism: Mus musculus
Source: miRTarBase
Content: experimentally tested microRNA to target interactions; genes are those of the organism named

Weak evidence from HITS-CLIP, PMID 21258322 (75):
- Slc22a15 (solute carrier family 22 (organic anion/cation transporter), member 15)
- Lcmt2 (leucine carboxyl methyltransferase 2)
- Rin1 (Ras and Rab interactor 1)
- Zfp605 (zinc finger protein 605)
- Pola2 (polymerase (DNA directed), alpha 2)
- Rbm34 (RNA binding motif protein 34)
- Gon7 (GON7 subunit of KEOPS complex)
- Pla2g4b (phospholipase A2, group IVB (cytosolic))
- Fam177a (family with sequence similarity 177, member A)
- Rbbp4 (retinoblastoma binding protein 4, chromatin remodeling factor)
- Ccdc25 (coiled-coil domain containing 25)
- Arl16 (ADP-ribosylation factor-like 16)
- Ypel2 (yippee like 2)
- Ankfy1 (ankyrin repeat and FYVE domain containing 1)
- Dcaf4 (DDB1 and CUL4 associated factor 4)
- Nol3 (nucleolar protein 3 (apoptosis repressor with CARD domain))
- Exosc2 (exosome component 2)
- Mfsd2b (MFSD2 lysolipid transporter B, sphingolipid)
- H2-T23 (histocompatibility 2, T region locus 23)
- T2 (brachyury 2)
- Ppil4 (peptidylprolyl isomerase (cyclophilin)-like 4)
- Asxl2 (ASXL transcriptional regulator 2)
- Tmem69 (transmembrane protein 69)
- Zfp607a (zinc finger protein 607A)
- Cx3cr1 (C-X3-C motif chemokine receptor 1)
- Tbc1d24 (TBC1 domain family, member 24)
- Churc1 (churchill domain containing 1)
- Zfp935 (zinc finger protein 935)
- Tapbpl (TAP binding protein-like)
- Cpne9 (copine family member IX)
- Cenpf (centromere protein F)
- Comt (catechol-O-methyltransferase)
- Cxcr2 (C-X-C motif chemokine receptor 2)
- Slc23a1 (solute carrier family 23 (nucleobase transporters), member 1)
- Loxl2 (lysyl oxidase-like 2)
- Ssr1 (signal sequence receptor, alpha)
- Nip7 (NIP7, nucleolar pre-rRNA processing protein)
- Washc4 (WASH complex subunit 4)
- Tspan15 (tetraspanin 15)
- Wdr89 (WD repeat domain 89)
- Scd3 (stearoyl-coenzyme A desaturase 3)
- Ccr9 (C-C motif chemokine receptor 9)
- Slfn5 (schlafen 5)
- Atrn (attractin)
- Polr2l (polymerase (RNA) II (DNA directed) polypeptide L)
- Cflar (CASP8 and FADD-like apoptosis regulator)
- Rab33b (RAB33B, member RAS oncogene family)
- Zyg11b (zyg-ll family member B, cell cycle regulator)
- Gm10778 (predicted gene 10778)
- Clca3a2 (chloride channel accessory 3A2)
- Dennd5b (DENN domain containing 5B)
- Synrg (synergin, gamma)
- Aipl1 (aryl hydrocarbon receptor-interacting protein-like 1)
- Ppm1k (protein phosphatase 1K (PP2C domain containing))
- Zfp202 (zinc finger protein 202)
- Pbld1 (phenazine biosynthesis-like protein domain containing 1)
- Mbp (myelin basic protein)
- Banp (BTG3 associated nuclear protein)
- Spaca7b (sperm acrosome associated 7B)
- Rmi2 (RecQ mediated genome instability 2)
- Dph5 (diphthamide biosynthesis 5)
- Irak1 (interleukin-1 receptor-associated kinase 1)
- Brip1 (BRCA1 interacting protein C-terminal helicase 1)
- Mfsd11 (major facilitator superfamily domain containing 11)
- Ogdh (oxoglutarate (alpha-ketoglutarate) dehydrogenase (lipoamide))
- Myo1c (myosin IC)
- Mpv17l (Mpv17 transgene, kidney disease mutant-like)
- Naip5 (NLR family, apoptosis inhibitory protein 5)
- Sap18 (Sin3A-associated polypeptide 18)
- Cyp2e1 (cytochrome P450, family 2, subfamily e, polypeptide 1)
- Slc7a14 (solute carrier family 7 (cationic amino acid transporter, y+ system), member 14)
- Commd7 (COMM domain containing 7)
- Spc24 (SPC24, NDC80 kinetochore complex component, homolog (S. cerevisiae))
- Nup133 (nucleoporin 133)
- Tyk2 (tyrosine kinase 2)

Weak evidence from HITS-CLIP, PMID 23142080 (9):
- Ubp1 (upstream binding protein 1)
- Anks1b (ankyrin repeat and sterile alpha motif domain containing 1B)
- Prps2 (phosphoribosyl pyrophosphate synthetase 2)
- Sh3rf3 (SH3 domain containing ring finger 3)
- Pcsk6 (proprotein convertase subtilisin/kexin type 6)
- Myh10 (myosin, heavy polypeptide 10, non-muscle)
- Ywhag (tyrosine 3-monooxygenase/tryptophan 5-monooxygenase activation protein, gamma polypeptide)
- Med22 (mediator complex subunit 22)
- Srp72 (signal recognition particle 72)

Weak evidence from HITS-CLIP, PMID 23597149 (1):
Ddx3x

Weak evidence from HITS-CLIP, PMID 25083871 (6):
Bach2, Il15ra, Magt1, Ppp2r2c, Rpl7l1, Tspoap1

microRNA: mmu-miR-674-5p
